Organism: Homo sapiens
Category: Metabolite Pathway / Drug Action

Description:
Dimenhydrinate is an H1-antihistamine and medication used to prevent and treat nausea, vomiting, vertigo, and motion sickness.. H1-antihistamines interfere with the agonist action of histamine at the H1 receptor and are administered to attenuate inflammatory process in order to treat conditions such as allergic rhinitis, allergic conjunctivitis, and urticaria. H1-antihistamines act on H1 receptors in T-cells to inhibit the immune response, in blood vessels to constrict dilated blood vessels, and in smooth muscles of lungs and intestines to relax those muscles. H1-antihistamines interfere with the agonist action of histamine at the H1 receptor and are administered to attenuate inflammatory process in order to treat conditions such as allergic rhinitis, allergic conjunctivitis, and urticaria. H1-antihistamines act on H1 receptors in T-cells to inhibit the immune response, in blood vessels to constrict dilated blood vessels, and in smooth muscles of lungs and intestines to relax those muscles. Allergies causes blood vessel dilation which causes swelling (edema) and fluid leakage. Dimenhydrinate also inhibits the H1 histamine receptor on bronchiole smooth muscle myocytes. This normally activates the Gq signalling cascade which activates phospholipase C which catalyzes the production of Inositol 1,4,5-trisphosphate (IP3) and Diacylglycerol (DAG). Because of the inhibition, IP3 doesn't activate the release of calcium from the sarcoplasmic reticulum, and DAG doesn't activate the release of calcium into the cytosol of the endothelial cell. This causes a low concentration of calcium in the cytosol, and it, therefore, cannot bind to calmodulin.Calcium bound calmodulin is required for the activation of myosin light chain kinase. This prevents the phosphorylation of myosin light chain 3, causing an accumulation of myosin light chain 3. This causes muscle relaxation, opening up the bronchioles in the lungs, making breathing easier.

Proteins:
Protein kinase C alpha type (PRKCA, P17252); Myosin light chain kinase, smooth muscle (MYLK, Q15746); Histamine H1 receptor (HRH1, P35367); Voltage-dependent P/Q-type calcium channel subunit alpha-1A (CACNA1A, O00555); Voltage-dependent L-type calcium channel subunit beta-1 (CACNB1, Q02641); Voltage-dependent calcium channel subunit alpha-2/delta-2 (CACNA2D2, Q9NY47); Inositol 1,4,5-trisphosphate receptor type 1 (ITPR1, Q14643); Myosin light chain 3 (MYL3, P08590); Calmodulin-1 (CALM1, P0DP23); Phospholipase; Calmodulin; Kinase

Genes in the diagram:
GNAQ, PLCB1, PPP1CB

Compounds and other labels in the diagram:
Calcium; diacylglycerol; Dimenhydrinate; Histamine; Inhibition; Inositol 1,4,5-trisphosphate; Magnesium; Manganese; Phosphatidylinositol 4,5-bisphosphate; Protein

References:
PMID 29126136, PMID 17139284, PMID 17016423, PMID 6387510, PMID 6385987, PMID 7925473, PMID 12508121, PMID 3417683, PMID 3357795, PMID 2789520, PMID 11118617, PMID 10760467, PMID 9628581, PMID 10198165

Pathway: Dimenhydrinate H1 Antihistamine Smooth Muscle Relaxation Action Pathway (SMP0174949)